GLUT-1 Deficiency Syndrome
Source: PathBank, through Pathway Commons. Organism: Homo sapiens.
These relations were computed from reaction records, so a cited paper may support only one of the underlying steps.

Relations between its molecules:
Each of B4GALT1, LALBA catalyses a step that precedes the step catalysed by CANT1.
CANT1 catalyses a step that precedes the step catalysed by SLC35A2.
CMPK1 catalyses a step that precedes the step catalysed by NME2 [PMID 3026468, 7050910, 9924799, 10462544, 11912132].
CMPK2 catalyses a step that precedes the step catalysed by NME2 [PMID 9924799].
G6PC1 catalyses a step that precedes the step catalysed by SLC2A1.
GALT catalyses a step that precedes the step catalysed by G6PC1, SLC35A2; UGP2 [PMID 1897530, 2011574, 5348606, 5427280, 8631325].
NME2 catalyses a step that precedes the step catalysed by UGP2 [PMID 8631325, 9119383, 9924799].
SLC2A1 catalyses a step that precedes the step catalysed by B4GALT1, LALBA [PMID 806951, 10759149, 11419947, 11947697, 15384581].
SLC35A2 catalyses a step that precedes the step catalysed by B4GALT1 [PMID 1903938, 3094506, 3144273, 8889805, 9010752, 9399569 and 8 more]; CMPK1 [PMID 8889805, 9010752, 9399569, 9562625, 10462544, 11784306 and 1 more]; CMPK2; LALBA [PMID 8889805, 9010752, 9399569, 9562625, 11419947, 11784306].
UGP2 catalyses a step that precedes the step catalysed by GALT [PMID 1897530, 2011574, 5348606, 5427280, 8198125, 8551426 and 2 more].
UDP-D-glucose is consumed under control of GALT.
UTP is consumed under control of UGP2.
D-glucopyranose 1-phosphate is consumed under control of G6PC1, GALT, UGP2.
uridine 5'-monophosphate is consumed under control of CMPK1, CMPK2.
UDP is consumed under control of CANT1, NME2.
alpha-D-galactose 1-phosphate is consumed under control of GALT [PMID 1897530, 2011574, 8198125, 8551426, 23583749].
D-glucopyranose is consumed under control of B4GALT1, LALBA [PMID 11419947, 11947697].
UDP-alpha-D-galactose is consumed under control of B4GALT1, GALT, LALBA.
Each of UDP-D-glucose, alpha-D-galactose 1-phosphate is used to produce D-glucopyranose 1-phosphate, UDP-alpha-D-galactose.
UTP is used to produce UDP-D-glucose, diphosphate(4-).
D-glucopyranose 1-phosphate is used to produce D-glucopyranose, UDP-D-glucose, alpha-D-galactose 1-phosphate, diphosphate(4-).
uridine 5'-monophosphate is used to produce UDP.
UDP is used to produce UTP, uridine 5'-monophosphate.
D-glucopyranose is used to produce UDP, alpha-lactose.
UDP-alpha-D-galactose is used to produce UDP, UDP-D-glucose, alpha-D-galactose 1-phosphate, alpha-lactose.
Each of B4GALT1, LALBA controls production of UDP, alpha-lactose.
CANT1 controls production of uridine 5'-monophosphate.
Each of CMPK1, CMPK2 controls production of UDP.
G6PC1 controls production of D-glucopyranose [PMID 8211187, 8407995, 9497333, 10078553, 11297555, 12370122 and 3 more].
GALT controls production of D-glucopyranose 1-phosphate, UDP-D-glucose, UDP-alpha-D-galactose, alpha-D-galactose 1-phosphate.
NME2 controls production of UTP.
UGP2 controls production of UDP-D-glucose, diphosphate(4-).
UDP-D-glucose reacts with alpha-D-galactose 1-phosphate.
UTP reacts with D-glucopyranose 1-phosphate.
Each of D-glucopyranose 1-phosphate, D-glucopyranose reacts with UDP-alpha-D-galactose.
SLC2A1 controls transport of the chemical D-glucopyranose [PMID 1701966, 2182619, 2656669, 3103217, 3170580, 3399500 and 24 more].
SLC35A2 controls transport of the chemical UDP-alpha-D-galactose, uridine 5'-monophosphate.
Found in complexes with one another: B4GALT1, LALBA.

Genes (11): B4GALT1, CANT1, CMPK1, CMPK2, G6PC1, GALT, LALBA, NME2, SLC2A1, SLC35A2, UGP2
Small molecules (10): D-glucopyranose; D-glucopyranose 1-phosphate; UDP; UDP-D-glucose; UDP-alpha-D-galactose; UTP; alpha-D-galactose 1-phosphate; alpha-lactose; diphosphate(4-); uridine 5'-monophosphate